Automatic matches of the figure's words to Homo sapiens gene names (unchecked): PTEN, ATM, ATR, CHIC2, GATA4, GALE, CD2, CDK2, CDK4, CA1

Caption: Gene pathway representation of interactions between gene target predictions of the 22 differentially expressed microRNAs. The most significant KEGG pathway of cellular senescence is identified by over-representation analysis with the gene list derived from the validated target genes of the 22 miRNAs (see ). The FDR-adjusted p-value of the pathway is 1.2 × 10−13. Predicted target genes are shown in red letters and boxes with red lines.
Paper: MicroRNA Sequencing Analysis in Obstructive Sleep Apnea and Depression: Anti-Oxidant and MAOA-Inhibiting Effects of miR-15b-5p and miR-92b-3p through Targeting PTGS1-NF-κB-SP1 Signaling. Yung-Che Chen, et al. Antioxidants (Basel). 2021 Nov;10(11):1854. PMC8614792, F4
Pathway figure: MicroRNA Sequencing Analysis in Obstructive Sleep Apnea and Depression: Anti-Oxidant and MAOA-Inhibiting Effects of miR-15b-5p and miR-92b-3p through Targeting PTGS1-NFKB-SP1 Signaling
